# Appl
Organism: Drosophila melanogaster
Protein name: Amyloid-beta-like protein

Receptors in cell-cell communication lists:
APP-BP1 (Nedd8-activating enzyme E1 regulatory subunit): listed by FlyPhoneDB2; other; high rank; annotation
CG6739: listed by FlyPhoneDB2; other; moderate rank; prediction
CG7497: listed by FlyPhoneDB2; other; moderate rank; prediction
Octalpha2R: listed by FlyPhoneDB2; other; moderate rank; prediction
Tsp5D: listed by FlyPhoneDB2; other; moderate rank; prediction
Tsp86D: listed by FlyPhoneDB2; other; moderate rank; prediction
Tsp96F: listed by FlyPhoneDB2; other; moderate rank; prediction
mtt: listed by FlyPhoneDB2; other; moderate rank; prediction